Kinetic measurements of one enzymatic reaction
Bacteroides fragilis: keratan-sulfate endo-1,4-beta-galactosidase (EC 3.2.1.103). Source: Kinetic studies on endo-beta-galactosidase by a novel colorimetric assay and synthesis of N-acetyllactosamine-repeating oligosaccharide beta-glycosides using its transglycosylation activity (PMID 12950254).
  - forward direction; rate law Michaelis-Menten; pH 5.8, 37 °C; kcat/Km(Gal-beta1->4GlcNAc-beta1->3Gal-beta1->4Glc-beta-pNP) 1070 M^-1 s^-1, concentration(Gal-beta1->4GlcNAc-beta1->3Gal-beta1->4Glc-beta-pNP) 0.00025 to 0.002 M, kcat 2.93 s^-1, Km(Gal-beta1->4GlcNAc-beta1->3Gal-beta1->4Glc-beta-pNP) 0.00275 M, Vmax 3.617e-05 mol s^-1 g^-1
Citrobacter freundii: keratan-sulfate endo-1,4-beta-galactosidase (EC 3.2.1.103). Source: Kinetic studies on endo-beta-galactosidase by a novel colorimetric assay and synthesis of N-acetyllactosamine-repeating oligosaccharide beta-glycosides using its transglycosylation activity (PMID 12950254).
  - forward direction; rate law Michaelis-Menten; pH 5.8, 37 °C; concentration(Gal-beta1->4GlcNAc-beta1->3Gal-beta1->4Glc-beta-pNP) 0.00025 to 0.002 M, Km(Gal-beta1->4GlcNAc-beta1->3Gal-beta1->4Glc-beta-pNP) 0.0021 ± 0.00053 M, Vmax 0.0006417 ± 1.517e-05 mol s^-1 g^-1, Vmax/Km(Gal-beta1->4GlcNAc-beta1->3Gal-beta1->4Glc-beta-pNP) 0.305 l g^-1 s^-1, kcat 18 ± 0.4 s^-1, kcat/Km(Gal-beta1->4GlcNAc-beta1->3Gal-beta1->4Glc-beta-pNP) 8600 M^-1 s^-1

Reaction: Gal-beta1->4GlcNAc-beta1->3Gal-beta1->4Glc-beta-pNP + H2O <-> p-Nitrophenyl-beta-D-glucoside + Gal-beta1->4GlcNAc-beta1->3Gal (SABIO-RK)